SynGO synapse annotation of Traf6
GO-CAM causal activity model. Organism: Rattus norvegicus.
Rationale: TRAF6 mediates dendritic protrusion formation via neuroplastin (Fig. 5). Knockdown of TRAF6 via siRNA reduces number of formed synapses (panel D). Similarly, treatment with the TRAF6 inhibitor SMI 6860766 reduces the number of dendritic protrusions and Shank2 clusters per protrusion (H-N). Note, TRAF6 effects synapse formation only if applied before day in vitro 9 and not later (Fig. 4). TRAF6 blockage during neuronal development reduces synapse formation affecting neuronal activity (Fig. 6); treatment with SMI TRAF6 reduces the number of excitatory synapses and there is reduced network activity in SMI TRAF6-treated hippocampal neurons grown on multi-electrode arrays.. Experimental description: "As the two proteins co-localize in primordial dendritic protrusions, we used young cultures of rat and mouse as well as neuroplastin-deficient mouse neurons ..." (Abstract, p.1)
Gene products: Traf6

Annotated activities:
1. activity of Traf6 [PMID 33363141]
   part of: synapse assembly (occurs in glutamatergic synapse (part of hippocampal formation)) [PMID 33363141]